Organism: Pseudomonas putida (strain W619)

Member: Cysteine desulfurase IscS, gene iscS (PputW619_4336), UniProt B1JDR3, EC 2.8.1.7
  (sulfur carrier)-H + L-cysteine = (sulfur carrier)-SH + L-alanine [RHEA:43892]
  Cofactors: pyridoxal 5'-phosphate
  Location: Cytoplasm
  Function: Master enzyme that delivers sulfur to a number of partners involved in Fe-S cluster assembly, tRNA modification or cofactor biosynthesis. Catalyzes the removal of elemental sulfur atoms from cysteine to produce alanine. Functions as a sulfur delivery protein for Fe-S cluster synthesis onto IscU, an Fe-S scaffold assembly protein, as well as other S acceptor proteins.
  Evidence for the pathway: by sequence model

Pathway: iron-sulfur cluster biosynthesis (cofactor biosynthesis) in Pseudomonas putida (strain W619).
